ADD2: innate immunity interactions
Curated in InnateDB. Organism: Homo sapiens.

- APP physically associates with ADD2 (physical association). protein array, PMID 21832049